IL12B: pathway-derived functional interactions
Reactome functional interaction network. Organism: Homo sapiens.

IL12B acts on [activation, same complex, shared input] STAT3, STAT4.
IL12B acts on [activation, same reaction] PIK3CA, PIK3R1.
IL12B acts on [activation] LCK, NFKB2, NFKBIA, RELB, STAT1, STAT5A, STAT6.
IL12B acts on and is acted on by [activation, expression control] NFKB1, RELA.
IL12B acts on and is inhibited (-) by [activation, inhibition, same reaction] IFNG.
IL12B inhibits (-) [inhibition, same complex, same reaction, shared input] TYK2.
IL12B inhibits (-) [inhibition, same complex, shared input] IL12A, IL12RB1, IL12RB2.
IL12B inhibits (-) and is acted on by [activation, inhibition, same reaction] CD247, CD3D, CD3E, CD3G, TRAV3, TRB.
IL12B inhibits (-) and is acted on by [activation, inhibition] B2M, CD8A, CD8B, HLA-A.
IL12B is acted on by [activation] IL1B, NOS2.
IL12B is acted on by [catalysis] P4HB.
IL12B is acted on by [expression control] ETS2, FOS, JUN, REL, SP1, SP3, SPI1.
IL12B is functionally linked, without direction, to [activation, inhibition, same complex, same reaction, shared input] JAK2.
IL12B is functionally linked, without direction, to [activation, inhibition] VAMP7.
IL12B is functionally linked, without direction, to [same complex, shared input] IL23A, IL23R, SOCS1, SOCS3, SPHK2.
IL12B is functionally linked, without direction, to [same complex] JAK1.
IL12B is functionally linked, without direction, to [same reaction] CD4, EBI3, HLA-DRA, HLA-DRB1, HLX, IL18, IL18R1, IL18RAP, IL2, IL27, IL27RA, IL2RA, IL2RB, IL2RG, IL6ST, MAPK14, MTOR, RIPK2.
IL12B is inhibited by (-) [inhibition] IL4.